Pathway: peptidoglycan biosynthesis
Organism: Prochlorococcus marinus (strain MIT 9312)

Class: Cell wall biogenesis

Member: D-alanine--D-alanine ligase, gene ddl (PMT9312_1402), UniProt Q319I3, EC 6.3.2.4
  2 D-alanine + ATP = D-alanyl-D-alanine + ADP + phosphate + H(+) [RHEA:11224]
  Cofactors: Mg(2+), Mn(2+)
  Location: Cytoplasm
  Evidence for the pathway: by sequence model
Member: Phospho-N-acetylmuramoyl-pentapeptide-transferase, gene mraY (PMT9312_1802), UniProt Q317T2, EC 2.7.8.13
  UDP-N-acetyl-alpha-D-muramoyl-L-alanyl-gamma-D-glutamyl-meso-2,6-diaminopimeloyl-D-alanyl-D-alanine + di-trans,octa-cis-undecaprenyl phosphate = di-trans,octa-cis-undecaprenyl diphospho-N-acetyl-alpha-D-muramoyl-L-alanyl-D-glutamyl-meso-2,6-diaminopimeloyl-D-alanyl-D-alanine + UMP [RHEA:28386]
  Cofactors: Mg(2+)
  Location: Cell inner membrane; Multi-pass membrane protein
  Evidence for the pathway: by sequence model
Member: UDP-N-acetylglucosamine 1-carboxyvinyltransferase, gene murA (PMT9312_1396), UniProt Q319I9, EC 2.5.1.7
  phosphoenolpyruvate + UDP-N-acetyl-alpha-D-glucosamine = UDP-N-acetyl-3-O-(1-carboxyvinyl)-alpha-D-glucosamine + phosphate [RHEA:18681]
  Location: Cytoplasm
  Evidence for the pathway: by sequence model
Member: UDP-N-acetylmuramoylalanine--D-glutamate ligase, gene murD (PMT9312_1461), UniProt Q319C4, EC 6.3.2.9
  UDP-N-acetyl-alpha-D-muramoyl-L-alanine + D-glutamate + ATP = UDP-N-acetyl-alpha-D-muramoyl-L-alanyl-D-glutamate + ADP + phosphate + H(+) [RHEA:16429]
  Location: Cytoplasm
  Function: Cell wall formation. Catalyzes the addition of glutamate to the nucleotide precursor UDP-N-acetylmuramoyl-L-alanine (UMA).
  Evidence for the pathway: by sequence model
Member: UDP-N-acetylglucosamine--N-acetylmuramyl-(pentapeptide) pyrophosphoryl-undecaprenol N-acetylglucosamine transferase, gene murG (PMT9312_0199), UniProt Q31CY4, EC 2.4.1.227
  di-trans,octa-cis-undecaprenyl diphospho-N-acetyl-alpha-D-muramoyl-L-alanyl-D-glutamyl-meso-2,6-diaminopimeloyl-D-alanyl-D-alanine + UDP-N-acetyl-alpha-D-glucosamine = di-trans,octa-cis-undecaprenyl diphospho-[N-acetyl-alpha-D-glucosaminyl-(1->4)]-N-acetyl-alpha-D-muramoyl-L-alanyl-D-glutamyl-meso-2,6-diaminopimeloyl-D-alanyl-D-alanine + UDP + H(+) [RHEA:31227]
  Location: Cell inner membrane; Peripheral membrane protein; Cytoplasmic side
  Evidence for the pathway: by sequence model
